1,4-di-O-caffeoylquinic acid
Homo sapiens, Comparative Toxicogenomics Database, MeSH C512731

1,4-di-O-caffeoylquinic acid binds to protein:
- IGF1R (PMID 34338272)
